Organism: Oltmannsiellopsis viridis (Marine flagellate) (Oltmannsiella viridis)

Member: Light-independent protochlorophyllide reductase subunit B, gene chlB, UniProt Q20EY2, EC 1.3.7.7
  chlorophyllide a + oxidized 2[4Fe-4S]-[ferredoxin] + 2 ADP + 2 phosphate = protochlorophyllide a + reduced 2[4Fe-4S]-[ferredoxin] + 2 ATP + 2 H2O [RHEA:28202]
  Cofactors: [4Fe-4S] cluster
  Location: Plastid, chloroplast
  Evidence for the pathway: by sequence model
Member: Light-independent protochlorophyllide reductase iron-sulfur ATP-binding protein, gene chlL, UniProt Q20EX9, EC 1.3.7.7
  chlorophyllide a + oxidized 2[4Fe-4S]-[ferredoxin] + 2 ADP + 2 phosphate = protochlorophyllide a + reduced 2[4Fe-4S]-[ferredoxin] + 2 ATP + 2 H2O [RHEA:28202]
  Cofactors: [4Fe-4S] cluster
  Location: Plastid, chloroplast
  Evidence for the pathway: by sequence model
Member: Light-independent protochlorophyllide reductase subunit N, gene chlN, UniProt Q20EX8, EC 1.3.7.7
  chlorophyllide a + oxidized 2[4Fe-4S]-[ferredoxin] + 2 ADP + 2 phosphate = protochlorophyllide a + reduced 2[4Fe-4S]-[ferredoxin] + 2 ATP + 2 H2O [RHEA:28202]
  Cofactors: [4Fe-4S] cluster
  Location: Plastid, chloroplast
  Function: Component of the dark-operative protochlorophyllide reductase (DPOR) that uses Mg-ATP and reduced ferredoxin to reduce ring D of protochlorophyllide (Pchlide) to form chlorophyllide a (Chlide). This reaction is light-independent. The NB-protein (ChlN-ChlB) is the catalytic component of the complex.
  Evidence for the pathway: by sequence model

Pathway: chlorophyll biosynthesis (light-independent) (porphyrin-containing compound metabolism) in Oltmannsiellopsis viridis (Marine flagellate) (Oltmannsiella viridis).
